DSB-free recombination-dependent replication.A
Preserving replication fork integrity and competence via the homologous recombination pathway. Anissia Ait Saada, et al. DNA Repair (Amst). 2018 Nov;71:135-147. PMC6219450, F3

Model of DSB-free recombination-dependent replication.A. Restart of replication forks that have lost replication competence (1) requires recombination proteins. Several helicases and translocases can mediate fork reversal (2) allowing DNA-end resection to generate ssDNA on which Rad51 is loaded (3). The Rad51 filament then promotes strand invasion into the reformed parental DNA duplex to generate a D-loop intermediate (4) from which DNA synthesis is primed, restoring a functional but non-canonical fork (5). Alternatively, fork-restart may be initiated by resection of the lagging strand (2′) and the backtracking of the fork, generating an extruded leading strand onto which Rad51 is loaded (3′). In fission yeast, Rad51-mediated restarted forks are associated with a semi-conservative DNA synthesis during which both strands are synthetized by the DNA polymerase delta.B. Protection of stalled replication forks. Upon fork stalling (1), transient uncoupling allows RAD51 to bind to the ssDNA at the fork junction. This can occur independently of the BRCA2 loader (2). RAD51 promotes fork-reversal (3), possibly in a coordinated manner with additional helicases and translocases (i.e. SMARCAL1, ZRANB3, HTLF). BRCA2-dependent loading of RAD51 onto the fourth arm of the reversed fork protects the double-stranded DNA end from nucleolytic attack (4) by multiple exo- and endonucleases and helicases (i.e. DNA2, MRE11, CtIP, EXO1, WRN). Likely, RAD51-mediated fork reversal and protection maintain the integrity of the fork and allow appropriate merger with a converging forks (5). Whether limited end-resection is required for RAD51-mediated fork reversal and protection is unknown. The fate of the replisome at the reversed fork is also unknown.C. Repair of post-replicative gaps. When replicative DNA polymerases encounter a DNA lesion (1), transient and controlled uncoupling can occur, resulting in the formation of a ssDNA gap at the fork junction (2) which is subsequently coated by Rad51. DNA synthesis is resumed via repriming downstream the DNA lesion, leaving an internal ssDNA gap behind the moving fork (3). The ssDNA gap is enlarged by the DNA-end resection machinery facilitating further Rad51 loading by recombination mediators (4). The repair of the ssDNA gap is finalized in G2 phase (5).

Automatic matches of the figure's words to Homo sapiens gene names (unchecked): MRE11, EXO1, DNA2, RAD51, RAD52, BRCA2, WRN
